Pathway: L-leucine biosynthesis
Organism: Shigella dysenteriae serotype 1 (strain Sd197)

Class: Amino-acid biosynthesis

Sub-pathway: L-leucine from 3-methyl-2-oxobutanoate
Step 1 of 4: 2-isopropylmalate synthase, gene leuA (SDY_0101), UniProt Q32K20, EC 2.3.3.13
  3-methyl-2-oxobutanoate + acetyl-CoA + H2O = (2S)-2-isopropylmalate + CoA + H(+) [RHEA:21524]
  Cofactors: Mn(2+)
  Location: Cytoplasm
  Function: Catalyzes the condensation of the acetyl group of acetyl-CoA with 3-methyl-2-oxobutanoate (2-ketoisovalerate) to form 3-carboxy-3-hydroxy-4-methylpentanoate (2-isopropylmalate).
  Evidence for the pathway: by sequence model
Step 2 of 4: 3-isopropylmalate dehydratase large subunit, gene leuC (SDY_0099), UniProt Q32K22, EC 4.2.1.33
  (2R,3S)-3-isopropylmalate = (2S)-2-isopropylmalate [RHEA:32287]
  Cofactors: [4Fe-4S] cluster
  Evidence for the pathway: by sequence model
Step 2 of 4: 3-isopropylmalate dehydratase small subunit, gene leuD (SDY_0098), UniProt Q32K23, EC 4.2.1.33
  (2R,3S)-3-isopropylmalate = (2S)-2-isopropylmalate [RHEA:32287]
  Evidence for the pathway: by sequence model
Step 3 of 4: 3-isopropylmalate dehydrogenase, gene leuB (SDY_0100), UniProt Q32K21, EC 1.1.1.85
  (2R,3S)-3-isopropylmalate + NAD(+) = 4-methyl-2-oxopentanoate + CO2 + NADH [RHEA:32271]
  Cofactors: Mg(2+), Mn(2+)
  Location: Cytoplasm
  Function: Catalyzes the oxidation of 3-carboxy-2-hydroxy-4-methylpentanoate (3-isopropylmalate) to 3-carboxy-4-methyl-2-oxopentanoate. The product decarboxylates to 4-methyl-2 oxopentanoate.
  Evidence for the pathway: by sequence model
